Data on one enzyme class from the literature (BRENDA)
Reaction: uridine + H2O = D-ribose + Uracil

Reaction and mechanism:
- uridine + H2O = D-ribose + uracil (catalytic mechanism with catalytic triad consisting of Tyr223, Tyr227, and His239, overview); Escherichia coli [Arivett 2014]
- uridine + H2O = D-ribose + uracil (substrate binding site, active site structure, His254 is important, catalytic mechanism); Saccharomyces cerevisiae [Kurtz 2002]

Natural substrates and products:
- key enzyme of the pyrimidine salvage pathway, overview, enzyme is required for growth of mutants deficient in uridine kinase activity; Saccharomyces cerevisiae [Mitterbauer 2002]
- physiological function, investigation of metabolic fluxes in several mutants impaired in the pyrimidine salvage pathway, regulation, overview; Saccharomyces cerevisiae [Kurtz 2002]
- the enzyme is involved in cytidine metabolism; Saccharomyces cerevisiae [Kurtz 1999]
- the enzyme is involved in the metabolism of pyridine nucleotides; Pisum sativum [Murray 1971]
- cytidine + H2O -> D-ribose + cytosine; Homo sapiens, Saccharomyces cerevisiae, Crithidia fasciculata [Mitterbauer 2002]
- uridine + H2O -> D-ribose + uracil; Homo sapiens, Saccharomyces cerevisiae, Crithidia fasciculata, Zea mays, Physcomitrium patens [Mitterbauer 2002, Kopecna 2013]
- uridine + H2O -> D-ribose + uracil (enzyme is important for recycling, via the salvage pathway, pyrimidine deoxy- and ribonucleosides into uracil required for the growth of strains lacking de novo pyrimidine synthesis pathway); Saccharomyces cerevisiae [Kurtz 2002]

Substrates and products:
- adenosine is a poor substrates, no activity with guanosine, trans-zeatin riboside, and cytokinin riboside, substrate specificity, overview; Physcomitrium patens [Kopecna 2013]
- inosine, adenosine, guanosine, and thymidine are poor substrates; Saccharomyces cerevisiae [Mitterbauer 2002]
- no or almost no activity with guanosine, trans-zeatin riboside, and cytokinin riboside, substrate specificity, overview; Zea mays [Kopecna 2013]
- poor activity with cytidine, guanosine, trans-zeatin riboside, and cytokinin riboside, substrate specificity, overview; Zea mays [Kopecna 2013]
- substrate specificity, enzyme possesses no phosphorylase activity; Saccharomyces cerevisiae [Kurtz 2002]
- substrate specificity, overview. No activity with 2'-OH and 3'-OH deoxynucleosides. Nucleosides in which additional groups are added to the exocyclic N6 amino group also exhibit no activity. Nucleosides lacking the 5'-OH group or with the 2'-OH group in the arabino configuration exhibit greatly reduced activity. Purine nucleosides and pyrimidine nucleosides in which the N7 or N3 nitrogens respectively are replaced with carbon also have no activity; Escherichia coli [Arivett 2014]
- the pure recombinant protein exhibits highest hydrolase activity for uridine, followed by inosine and adenosine; Arabidopsis thaliana [Jung 2009]
- 5-fluorocytidine + H2O -> D-ribose + 5-fluorocytosine; Saccharomyces cerevisiae [Kurtz 2002]
- 5-fluorouridine + H2O -> D-ribose + 5-fluorouracil; Saccharomyces cerevisiae [Kurtz 2002]
- 5-methyluridine + H2O -> 5-methyluracil + D-ribose; Saccharomyces cerevisiae [Magni 1978, Magni 1975]
- 5-methyluridine + H2O -> D-ribose + 5-methyluracil; Arabidopsis thaliana [Jung 2011]
- adenosine + H2O -> D-ribose + adenine; Arabidopsis thaliana, Escherichia coli [Jung 2011, Arivett 2014]
- adenosine + H2O -> D-ribose + adenine (15% of the activity with uridine); Zea mays [Kopecna 2013]
- adenosine + H2O -> D-ribose + adenine (3.5% of the activity with uridine); Zea mays [Kopecna 2013]
- cytidine + H2O -> cytosine + D-ribose; Saccharomyces cerevisiae [Kurtz 1999]
- cytidine + H2O -> D-ribose + cytosine; Saccharomyces cerevisiae, Escherichia coli [Kurtz 2002, Arivett 2014]
- cytidine + H2O -> D-ribose + cytosine (3.9% of the activity with uridine); Physcomitrium patens [Kopecna 2013]
- cytidine + H2O -> D-ribose + cytosine (5.0% of the activity with uridine); Zea mays [Kopecna 2013]
- deoxycytidine + H2O -> D-deoxyribose + cytosine; Saccharomyces cerevisiae [Kurtz 2002]
- inosine + H2O -> D-ribose + hypoxanthine; Arabidopsis thaliana, Escherichia coli [Jung 2011, Arivett 2014]
- inosine + H2O -> D-ribose + hypoxanthine (22% of the activity with uridine); Physcomitrium patens [Kopecna 2013]
- inosine + H2O -> D-ribose + hypoxanthine (9.3% of the activity with uridine); Zea mays [Kopecna 2013]
- inosine + H2O -> D-ribose + hypoxanthine (9.5% of the activity with uridine); Zea mays [Kopecna 2013]
- isopentenyladenine riboside + H2O -> D-ribose + N6-isopentenyladenine; Arabidopsis thaliana [Jung 2011]
- nicotinamide riboside + H2O -> nicotinamide + D-ribose (the uridine hydrolase is 100fold more active as a nicotinamide riboside hydrolase than as a uridine hydrolase); Saccharomyces cerevisiae, Saccharomyces cerevisiae BY4742 [Belenky 2009]
- nicotinic acid riboside + H2O -> nicotinic acid + D-ribose; Saccharomyces cerevisiae, Saccharomyces cerevisiae BY4742 [Belenky 2009]
- nicotinic acid riboside methyl ester + H2O -> ?; Saccharomyces cerevisiae, Saccharomyces cerevisiae BY4742 [Belenky 2009]
- ribothymidine + H2O -> D-ribose + ?; Escherichia coli [Arivett 2014]
- uridine + H2O -> D-ribose + uracil; Saccharomyces cerevisiae, Arabidopsis thaliana [Kurtz 2002, Jung 2009, Mach 2009]
- uridine + H2O -> D-ribose + uracil (best substrate); Escherichia coli, Zea mays, Physcomitrium patens [Arivett 2014, Kopecna 2013]
- uridine + H2O -> D-ribose + uracil (isoform NSH1 shows highest hydrolysis capacity for uridine); Arabidopsis thaliana [Jung 2011]
- uridine + H2O -> uracil + D-ribose; Pisum sativum, Hordeum vulgare, Saccharomyces cerevisiae, Vigna radiata var. radiata, Saccharomyces cerevisiae BY4742 [Murray 1971, Lee 1987, Magni 1978, Magni 1976, Vita 1974, Corradetti 1974, Magni 1975, Raggi-Ranieri 1971, Achar 1967, Kurtz 1999, Belenky 2009]
- xanthosine + H2O -> D-ribose + xanthine; Arabidopsis thaliana, Escherichia coli [Jung 2011, Arivett 2014]
- xanthosine + H2O -> D-ribose + xanthine (34% of the activity with uridine); Zea mays [Kopecna 2013]
- xanthosine + H2O -> D-ribose + xanthine (53% of the activity with uridine); Zea mays [Kopecna 2013]
- xanthosine + H2O -> D-ribose + xanthine (61% of the activity with uridine); Physcomitrium patens [Kopecna 2013]

Metals and ions:
- Urh1 activity is unaffected by the addition of MgCl2; Saccharomyces cerevisiae [Belenky 2009]
- the enzyme does not require metal ions for activity; Vigna radiata var. radiata [Achar 1967]
- copper (contains 1 copper atom per enzyme molecule); Saccharomyces cerevisiae [Magni 1976]
- Cu2+ (contains 1 gatom of Cu2+ per enzyme molecule); Saccharomyces cerevisiae [Magni 1978]

Inhibitors (-):
- Urh1 activity is unaffected by EDTA; Saccharomyces cerevisiae [Belenky 2009]
- molecular mechanism for the in vitro antitrichomonal activity of these proton-pump inhibitors, overview; Trichomonas vaginalis [Shea 2014]
- 1,10-phenanthroline; Saccharomyces cerevisiae [Magni 1978, Magni 1976]
- 5-fluorocytidine (noncompetitive); Saccharomyces cerevisiae [Kurtz 2002]
- 5-fluorouridine (competitive); Saccharomyces cerevisiae [Kurtz 2002]
- Ag+; Vigna radiata var. radiata [Achar 1967]
- CdCl2; Saccharomyces cerevisiae [Magni 1978, Magni 1976]
- CMP; Saccharomyces cerevisiae [Raggi-Ranieri 1971]
- Co2+; Vigna radiata var. radiata [Achar 1967]
- Co2+ (CoCl2); Saccharomyces cerevisiae [Magni 1978, Magni 1976]
- CTP; Saccharomyces cerevisiae [Raggi-Ranieri 1971]
- CuCl2; Hordeum vulgare, Saccharomyces cerevisiae [Lee 1987, Magni 1978, Magni 1976]
- cytidine (noncompetitive); Saccharomyces cerevisiae [Kurtz 2002]
- D-ribose; Saccharomyces cerevisiae [Magni 1975]
- D-ribose (competitive); Saccharomyces cerevisiae [Magni 1978]
- deoxycytidine (competitive); Saccharomyces cerevisiae [Kurtz 2002]
- EDTA; Saccharomyces cerevisiae [Magni 1978, Magni 1976]
- FeCl2; Hordeum vulgare [Lee 1987]
- glucose 6-phosphate; Saccharomyces cerevisiae [Magni 1975]
- glucose 6-phosphate (competitive); Saccharomyces cerevisiae [Magni 1978]
- GMP; Saccharomyces cerevisiae [Raggi-Ranieri 1971]
- immucillin-H; Saccharomyces cerevisiae [Belenky 2009]
- Inosine (noncompetitive); Saccharomyces cerevisiae [Kurtz 2002]
- MnCl2; Saccharomyces cerevisiae [Magni 1978, Magni 1976]
- NaCN; Saccharomyces cerevisiae [Magni 1978, Magni 1976]
- NEM; Vigna radiata var. radiata [Achar 1967]
- NiCl2; Saccharomyces cerevisiae [Magni 1978, Magni 1976]
- Omeprazole (an enzyme and a proton-pump inhibitor); Trichomonas vaginalis [Shea 2014]
- pantoprazole (an enzyme and a proton-pump inhibitor); Trichomonas vaginalis [Shea 2014]
- PCMB (reversal by sulfhydryl agents); Vigna radiata var. radiata [Achar 1967]
- rabeprazole (an enzyme and a proton-pump inhibitor); Trichomonas vaginalis [Shea 2014]
- ribose 5-phosphate; Saccharomyces cerevisiae [Magni 1978]
- ribosylthymine; Saccharomyces cerevisiae [Vita 1974]
- ribosylthymine (competitive); Saccharomyces cerevisiae [Magni 1978, Magni 1975, Kurtz 2002]
- ribulose 5-phosphate; Saccharomyces cerevisiae [Magni 1978]
- Tris (twice recrystallized from aqueous acetone, 30 mM, 50% inhibition); Saccharomyces cerevisiae [Vita 1974]
- Tris (twice recrystallized, 30 mM, 50% inhibition); Saccharomyces cerevisiae [Magni 1975]
- UMP; Saccharomyces cerevisiae [Raggi-Ranieri 1971]
- uridine (above 0.4 mM); Saccharomyces cerevisiae [Raggi-Ranieri 1971]
- Zn2+; Vigna radiata var. radiata [Achar 1967]
- ZnCl2; Saccharomyces cerevisiae [Magni 1978, Magni 1976]

Ki:
- 0.6 mM for 5-fluorouridine (pH 7.5, 37°C, wild-type enzyme, versus uridine); Saccharomyces cerevisiae [Kurtz 2002]
- 2 mM for cytidine (pH 7.5, 37°C, wild-type enzyme, versus uridine); Saccharomyces cerevisiae [Kurtz 2002]
- 2 mM for ribosylthymine (pH 7.5, 37°C, wild-type enzyme, versus uridine); Saccharomyces cerevisiae [Kurtz 2002]
- 3 mM for 5-fluorocytidine (pH 7.5, 37°C, wild-type enzyme, versus uridine); Saccharomyces cerevisiae [Kurtz 2002]
- 3 mM for deoxycytidine (pH 7.5, 37°C, wild-type enzyme, versus uridine); Saccharomyces cerevisiae [Kurtz 2002]
- 3 mM for Inosine (pH 7.5, 37°C, wild-type enzyme, versus uridine); Saccharomyces cerevisiae [Kurtz 2002]

IC50:
- 0.0003 mM for rabeprazole (pH 6.5, 22°C); Trichomonas vaginalis [Shea 2014]
- 0.0023 mM for Omeprazole (pH 6.5, 22°C); Trichomonas vaginalis [Shea 2014]
- 0.0145 mM for pantoprazole (pH 6.5, 22°C); Trichomonas vaginalis [Shea 2014]

KM:
- kinetics; Arabidopsis thaliana [Jung 2009]
- substrate specificity and kinetics, overview; Zea mays [Kopecna 2013]
- 0.016 mM for nicotinamide riboside (in 50 mM Tris-HCl, pH 7.0); Saccharomyces cerevisiae [Belenky 2009]
- 0.045 mM for nicotinic acid riboside methyl ester (in 50 mM Tris-HCl, pH 7.0); Saccharomyces cerevisiae [Belenky 2009]
- 0.06 mM for adenosine (pH 7.5, 30°C, recombinant enzyme); Zea mays [Kopecna 2013]
- 0.1 mM for uridine; Hordeum vulgare [Lee 1987]
- 0.109 mM for Xanthosine (pH 7.5, 30°C, recombinant enzyme); Zea mays [Kopecna 2013]
- 0.111 mM for adenosine (pH 7.5, 30°C, recombinant enzyme); Zea mays [Kopecna 2013]
- 0.15 mM for nicotinic acid riboside (in 50 mM Tris-HCl, pH 7.0); Saccharomyces cerevisiae [Belenky 2009]
- 0.178 mM for Xanthosine (pH 7.5, 30°C, recombinant enzyme); Zea mays [Kopecna 2013]
- 0.408 mM for uridine (pH 7.2, 32°C, recombinant His-tagged enzyme); Escherichia coli [Arivett 2014]
- 0.416 mM for adenosine (pH 7.2, 32°C, recombinant His-tagged enzyme); Escherichia coli [Arivett 2014]
- 0.421 mM for ribothymidine (pH 7.2, 32°C, recombinant His-tagged enzyme); Escherichia coli [Arivett 2014]
- 0.422 mM for Inosine (pH 7.2, 32°C, recombinant His-tagged enzyme); Escherichia coli [Arivett 2014]
- 0.44 mM for 5-methyluridine (at 30°C, pH not specified in the publication); Arabidopsis thaliana [Jung 2011]
- 0.454 mM for Xanthosine (pH 7.2, 32°C, recombinant His-tagged enzyme); Escherichia coli [Arivett 2014]
- 0.468 mM for uridine (pH 7.5, 30°C, recombinant enzyme); Zea mays [Kopecna 2013]
- 0.512 mM for uridine (pH 7.5, 30°C, recombinant enzyme); Zea mays [Kopecna 2013]
- 0.682 mM for cytidine (pH 7.2, 32°C, recombinant His-tagged enzyme); Escherichia coli [Arivett 2014]
- 0.7 mM for adenosine (at 30°C, pH not specified in the publication); Arabidopsis thaliana [Jung 2011]
- 0.713 mM for Inosine (pH 7.5, 30°C, recombinant enzyme); Zea mays [Kopecna 2013]
- 0.8 mM for uridine (at 30°C, pH not specified in the publication); Arabidopsis thaliana [Jung 2011]
- 0.8 mM for uridine (recombinant enzyme expressed in Escherichia coli); Arabidopsis thaliana [Jung 2009]
- 0.86 mM for uridine; Saccharomyces cerevisiae [Magni 1978, Magni 1975]
- 1 mM for uridine; Vigna radiata var. radiata [Achar 1967]
- 1.013 mM for Inosine (pH 7.5, 30°C, recombinant enzyme); Zea mays [Kopecna 2013]
- 1.4 mM for Inosine (at 30°C, pH not specified in the publication); Arabidopsis thaliana [Jung 2011]
- 1.6 mM for uridine (in 50 mM Tris-HCl, pH 7.0); Saccharomyces cerevisiae [Belenky 2009]
- 1.66 mM for 5-methyluridine; Saccharomyces cerevisiae [Magni 1978, Magni 1975]
- 1.69 mM for Xanthosine (at 30°C, pH not specified in the publication); Arabidopsis thaliana [Jung 2011]
- 2.1 mM for uridine (recombinant enzyme expressed in Saccharomyces cerevisiae); Arabidopsis thaliana [Jung 2009]

kcat:
- 0.18 s-1 for adenosine (pH 7.5, 30°C, recombinant enzyme); Zea mays [Kopecna 2013]
- 0.4 s-1 for adenosine (pH 7.5, 30°C, recombinant enzyme); Zea mays [Kopecna 2013]
- 0.61 s-1 for Inosine (pH 7.5, 30°C, recombinant enzyme); Zea mays [Kopecna 2013]
- 1.12 s-1 for cytidine (pH 7.2, 32°C, recombinant His-tagged enzyme); Escherichia coli [Arivett 2014]
- 1.15 s-1 for adenosine (pH 7.2, 32°C, recombinant His-tagged enzyme); Escherichia coli [Arivett 2014]
- 1.29 s-1 for ribothymidine (pH 7.2, 32°C, recombinant His-tagged enzyme); Escherichia coli [Arivett 2014]
- 1.3 s-1 for Xanthosine (pH 7.5, 30°C, recombinant enzyme); Zea mays [Kopecna 2013]
- 1.8 s-1 for nicotinic acid riboside (in 50 mM Tris-HCl, pH 7.0); Saccharomyces cerevisiae [Belenky 2009]
- 10.85 s-1 for uridine (pH 7.2, 32°C, recombinant His-tagged enzyme); Escherichia coli [Arivett 2014]
- 2.3 s-1 for nicotinic acid riboside methyl ester (in 50 mM Tris-HCl, pH 7.0); Saccharomyces cerevisiae [Belenky 2009]
- 20 s-1 for uridine (in 50 mM Tris-HCl, pH 7.0); Saccharomyces cerevisiae [Belenky 2009]
- 23.4 s-1 for nicotinamide riboside (in 50 mM Tris-HCl, pH 7.0); Saccharomyces cerevisiae [Belenky 2009]
- 23.8 s-1 for uridine (pH 7.5, 30°C, recombinant enzyme); Zea mays [Kopecna 2013]
- 3 s-1 for uridine (pH 7.5, 30°C, recombinant enzyme); Zea mays [Kopecna 2013]
- 4.1 s-1 for Inosine (pH 7.5, 30°C, recombinant enzyme); Zea mays [Kopecna 2013]
- 4.31 s-1 for Inosine (pH 7.2, 32°C, recombinant His-tagged enzyme); Escherichia coli [Arivett 2014]
- 4.6 s-1 for Xanthosine (pH 7.5, 30°C, recombinant enzyme); Zea mays [Kopecna 2013]
- 6.3 s-1 for Xanthosine (pH 7.2, 32°C, recombinant His-tagged enzyme); Escherichia coli [Arivett 2014]

kcat/KM:
- 0.6 mM-1 s-1 for Inosine (pH 7.5, 30°C, recombinant enzyme); Zea mays [Kopecna 2013]
- 10.2 mM-1 s-1 for Inosine (pH 7.2, 32°C, recombinant His-tagged enzyme); Escherichia coli [Arivett 2014]
- 13 mM-1 s-1 for Xanthosine (pH 7.2, 32°C, recombinant His-tagged enzyme); Escherichia coli [Arivett 2014]
- 16 mM-1 s-1 for cytidine (pH 7.2, 32°C, recombinant His-tagged enzyme); Escherichia coli [Arivett 2014]
- 2.8 mM-1 s-1 for adenosine (pH 7.2, 32°C, recombinant His-tagged enzyme); Escherichia coli [Arivett 2014]
- 26 mM-1 s-1 for uridine (pH 7.2, 32°C, recombinant His-tagged enzyme); Escherichia coli [Arivett 2014]
- 3 mM-1 s-1 for adenosine (pH 7.5, 30°C, recombinant enzyme); Zea mays [Kopecna 2013]
- 3.5 mM-1 s-1 for adenosine (pH 7.5, 30°C, recombinant enzyme); Zea mays [Kopecna 2013]
- 31 mM-1 s-1 for ribothymidine (pH 7.2, 32°C, recombinant His-tagged enzyme); Escherichia coli [Arivett 2014]
- 42 mM-1 s-1 for Xanthosine (pH 7.5, 30°C, recombinant enzyme); Zea mays [Kopecna 2013]
- 46 mM-1 s-1 for uridine (pH 7.5, 30°C, recombinant enzyme); Zea mays [Kopecna 2013]
- 5.7 mM-1 s-1 for Inosine (pH 7.5, 30°C, recombinant enzyme); Zea mays [Kopecna 2013]
- 6.4 mM-1 s-1 for uridine (pH 7.5, 30°C, recombinant enzyme); Zea mays [Kopecna 2013]
- 7.5 mM-1 s-1 for Xanthosine (pH 7.5, 30°C, recombinant enzyme); Zea mays [Kopecna 2013]

Specific activity:
- 0.725 µmol/min/mg; Vigna radiata var. radiata [Achar 1967]
- 0.77 µmol/min/mg; Hordeum vulgare [Lee 1987]
- 1.56 µmol/min/mg; Saccharomyces cerevisiae [Magni 1978, Magni 1975]
- 303.3 µmol/min/mg (purified recombinant enzyme, substrate uridine); Arabidopsis thaliana [Jung 2009]

Function:
- the presence of a tyrosine at position 249 (PpNRH1 numbering) confers high hydrolase activity for purine ribosides; Zea mays, Physcomitrium patens [Kopecna 2013]
- malfunction (a knockout mutant for isoform NSH1 shows symptoms of accelerated senescence, accompanied by marked accumulation of uridine and xanthosine under conditions of prolonged darkness); Arabidopsis thaliana [Jung 2011]
- malfunction (changes in the levels of purine, pyrimidine, and cytokinin metabolites in knockout mutants, phenotypes, overview); Physcomitrium patens [Kopecna 2013]
- physiological function (isoform NSH1 represents the leading activity in purine and pyrimidine breakdown in a cell); Arabidopsis thaliana [Jung 2011]
- physiological function (nucleoside hydrolase NSH1 activates NSH2 in vitro and in vivo, forming a complex with almost two orders of magnitude higher catalytic efficiency for xanthosine hydrolysis than observed for NSH1 alone. An inactive NSH1 point mutant can activate NSH2 in vivo, fully preventing purine nucleoside accumulation in Nsh1 mutant background); Arabidopsis thaliana [Baccolini 2019]
- physiological function (uridine-ribohydrolase is a key regulator in the uridine degradation pathway of Arabidopsis thaliana, with a pivotal function of URH1 as regulative in pyrimidine degradation. The enzyme activity must be well balanced in the early phase of plant development); Arabidopsis thaliana [Jung 2009]

Localisation:
- cytoplasm; Arabidopsis thaliana [Mach 2009]

Source tissue:
- cotyledon (imbibed); Pisum sativum [Murray 1971]
- guard cell; Arabidopsis thaliana [Jung 2009, Mach 2009]
- leaf; Arabidopsis thaliana [Jung 2011]
- leaf (fully expanded leaf of 10-week-old plant, enzyme activity is higher in leaf than in tuber); Solanum tuberosum [Katahira 2006]
- pollen; Arabidopsis thaliana [Jung 2009, Mach 2009]
- root; Arabidopsis thaliana [Jung 2009, Mach 2009]
- root tip; Arabidopsis thaliana [Jung 2009, Mach 2009]
- seedling; Vigna radiata var. radiata [Achar 1967]
- tuber (of 10-week-old plant, enzyme activity is higher in leaf than in tuber); Solanum tuberosum [Katahira 2006]
- vascular cell (of roots and in root tips); Arabidopsis thaliana [Jung 2009, Mach 2009]

Variants:
- construction of urh115 disruption mutant strains; Saccharomyces cerevisiae [Kurtz 2002]
- expression of uridine-cytidine N-ribohydrolase from protozoan parasite Crithidia fasciculata in a Saccharomyces mutant deficient restores the enzyme activity, as well as expression of the human enzyme in the yeast mutant; Saccharomyces cerevisiae [Mitterbauer 2002]
- functional knockout of the mutant, phenotypic analysis of wild-type and mutant enzymes, overview; Physcomitrium patens [Kopecna 2013]
- mutants expressing the Arabidopsis thaliana enzyme or the homologue from Oryza sativa exhibit resistance toward toxic fluorouridine, fluorouracil, and fluoroorotic acid. Mutants with increased and decreased nucleosidase activity are delayed in germination; Arabidopsis thaliana [Jung 2009]
- H254A (sited-directed mutagenesis, active site mutant, 30fold decreased Vmax and unaltered Km compared to the wild-type enzyme); Saccharomyces cerevisiae [Kurtz 2002]

Subunits:
- dimer (2 * 16500, SDS-PAGE); Saccharomyces cerevisiae [Magni 1978]
- dimer (2 * 17000, SDS-PAGE); Saccharomyces cerevisiae [Magni 1975]
- dimer (2 * 58000, SDS-PAGE); Hordeum vulgare [Lee 1987]
- homodimer (2 * 36000, recombinant His-tagged enzyme, SDS-PAGE, 2 * 33642, His-tagged enzyme, sequence calculation); Escherichia coli [Arivett 2014]

Molecular weight:
- 117000 Da (gel filtration); Hordeum vulgare [Lee 1987]
- 16500 Da (2 * 16500, SDS-PAGE); Saccharomyces cerevisiae [Magni 1978]
- 17000 Da (2 * 17000, SDS-PAGE); Saccharomyces cerevisiae [Magni 1975]
- 30000 Da (gel filtration); Saccharomyces cerevisiae [Raggi-Ranieri 1971]
- 32500 Da (gel filtration); Saccharomyces cerevisiae [Magni 1978, Magni 1975]
- 33642 Da (2 * 36000, recombinant His-tagged enzyme, SDS-PAGE, 2 * 33642, His-tagged enzyme, sequence calculation); Escherichia coli [Arivett 2014]
- 36000 Da (2 * 36000, recombinant His-tagged enzyme, SDS-PAGE, 2 * 33642, His-tagged enzyme, sequence calculation); Escherichia coli [Arivett 2014]
- 55000 Da (gel filtration); Pisum sativum [Murray 1971]
- 58000 Da (2 * 58000, SDS-PAGE); Hordeum vulgare [Lee 1987]
- 69000 Da (recombinant His-tagged enzyme, gel filtration); Escherichia coli [Arivett 2014]

pH optimum:
- 6.5 (assay at); Trichomonas vaginalis [Shea 2014]
- 6.8-7; Saccharomyces cerevisiae [Raggi-Ranieri 1971]
- 7; Saccharomyces cerevisiae [Magni 1975]
- 7-7.2; Saccharomyces cerevisiae [Magni 1976]
- 7.1; Saccharomyces cerevisiae [Magni 1978]
- 7.4; Vigna radiata var. radiata [Achar 1967]
- 7.5; Hordeum vulgare, Escherichia coli [Lee 1987, Arivett 2014]
- 7.5 (assay at); Saccharomyces cerevisiae, Zea mays, Physcomitrium patens [Kurtz 2002, Kopecna 2013]

pH range:
- 5-9 (pH profile is bell-shaped with the enzyme showing significant activity over a wide pH range, 50% activity at pH 5.0 and pH 9.0); Escherichia coli [Arivett 2014]
- 6-9 (pH 6.0: about 39% of maximal activity, pH 9.0: about 10% of maximal activity); Hordeum vulgare [Lee 1987]
- 6.8-8 (pH 6.8: about 70% of maximal activity, pH 8.0: about 65% of maximal activity); Vigna radiata var. radiata [Achar 1967]

Temperature optimum:
- 22 °C (assay at room temperrature); Trichomonas vaginalis [Shea 2014]
- 30 °C (assay at); Saccharomyces cerevisiae, Zea mays, Physcomitrium patens [Mitterbauer 2002, Kopecna 2013]
- 32 °C (assay at); Escherichia coli [Arivett 2014]
- 37 °C (assay at); Saccharomyces cerevisiae [Kurtz 2002]
- 45 °C; Vigna radiata var. radiata [Achar 1967]
- 60 °C; Hordeum vulgare [Lee 1987]

Temperature range:
- 30-60 °C (30°C: about 60% of maximal activity, 60°C: about 35% of maximal activity); Vigna radiata var. radiata [Achar 1967]

pH stability:
- 5-9 (4°C, stable. Unstable below pH 5.0); Hordeum vulgare [Lee 1987]

Thermal stability:
- 50 °C (in absence of substrate, 15 min, stable); Hordeum vulgare [Lee 1987]
- 55 °C (10 min, stable up to); Saccharomyces cerevisiae [Raggi-Ranieri 1971]
- 58 °C (10 min, 40% loss of activity); Saccharomyces cerevisiae [Raggi-Ranieri 1971]
- 60 °C (in absence of substrate, 15 min, 50% loss of activity); Hordeum vulgare [Lee 1987]
- 65 °C (10 min, complete inactivation); Saccharomyces cerevisiae [Raggi-Ranieri 1971]

Stability:
- enzyme retains about 95% of the original activity after dialysis against 0.01 M Tris-HCl buffer, pH 7.5 for 24 h; Vigna radiata var. radiata [Achar 1967]

Storage:
- -20°C, stable for several months; Saccharomyces cerevisiae [Magni 1978, Magni 1975]
- 4°C, 100 mM phosphate buffer, pH 7.2, 50 mM Tris-HCl, pH 7.0, stable for up to 15 days; Saccharomyces cerevisiae [Magni 1978, Magni 1975]

Cloning:
- construction of enzyme overexpressing strains; Saccharomyces cerevisiae [Mitterbauer 2002]
- expressed in Escherichia coli; Saccharomyces cerevisiae [Belenky 2009]
- expression in a Saccharomyces mutant deficient in uridine-cytidine N-ribohydrolase restores the enzyme activity; Homo sapiens, Crithidia fasciculata [Mitterbauer 2002]
- functional expression of URH1 in Arabidopsis thaliana plants under control of the CaMV 35S promoter; Oryza sativa [Jung 2009]
- gene rihC, recombinant expression of His-tagged enzyme in Escherichia coli strain BL21(DE3)pLysS E.; Escherichia coli [Arivett 2014]
- isozyme PpNRH2, phylogenetic analysis, recombinant expression in Escherichia coli in inclusion bodies; Physcomitrium patens [Kopecna 2013]
- phylogenetic analysis; Zea mays [Kopecna 2013]
- URH1, DNA and amino acid sequence determination and analysis, expression in Escherichia coli, functional complementation of a yeast mutant, expression in transgenic Arabidopsis thaliana mutant plants under control of the CaMV 35S promoter; Arabidopsis thaliana [Jung 2009]

Purification:
- partial; Saccharomyces cerevisiae [Raggi-Ranieri 1971]
- recombinant His-tagged enzyme from Escherichia coli strain BL21(DE3)pLysS E. by nickel affinity chromatography, ultrafiltration, dialysis, and anion exchange chromatography; Escherichia coli [Arivett 2014]

Application:
- pharmacology (Saccharomyces cerevisiae enzyme deficient mutant strains expressing protozoan enzymes could be useful tools in drug screening for specific inhibitors against the pathogenic parasites); Saccharomyces cerevisiae [Mitterbauer 2002]

Enzyme: EC 3.2.2.3: uridine nucleosidase.
Class: Hydrolases > Glycosylases > Hydrolysing N-glycosyl compounds
Synonyms: inosine-uridine nucleoside hydrolase, NSH1, nucleosidase, uridine, PpNRH2, RihC, UNH, URH1, Urh1p, uridine hydrolase, uridine nucleoside ribohydrolase, Uridine ribohydrolase, uridine-cytidine N-ribohydrolase, uridine-preferring pyrimidine nucleoside hydrolase, uridine-ribohydrolase 1, uridine/cytidine hydrolase, ZmNRH2a, ZmNRH2b
BRENDA pathways: purine metabolism; pyrimidine metabolism
KEGG pathways: Biosynthesis of secondary metabolites; Nicotinate and nicotinamide metabolism; Purine metabolism; Pyrimidine metabolism; Zeatin biosynthesis
MetaCyc pathways: NAD salvage (plants); adenosine nucleotides degradation I; guanosine nucleotides degradation I; pyrimidine ribonucleosides salvage II; pyrimidine ribonucleosides salvage III
Protein:
- Pisum sativum, Hordeum vulgare, Saccharomyces cerevisiae, Vigna radiata var. radiata, Homo sapiens, Solanum tuberosum, Saccharomyces cerevisiae BY4742, Oryza sativa, Trichomonas vaginalis, Physcomitrium patens [Murray 1971, Lee 1987, Magni 1978, Magni 1976, Vita 1974, Corradetti 1974, Magni 1975, Raggi-Ranieri 1971, Achar 1967, Kurtz 1999, Mitterbauer 2002, Katahira 2006, Belenky 2009, Jung 2009, Shea 2014, Kopecna 2013]
- ecotype Columbia; Arabidopsis thaliana [Jung 2011]
- enzyme URH1 or Urh1p, gene URH1, encoded in the ORF YDR400w; Saccharomyces cerevisiae [Mitterbauer 2002]
- gene rihC; Escherichia coli [Arivett 2014]
- IUNH (Q27546) (protozoan parasite); Crithidia fasciculata [Mitterbauer 2002]
- NRH2b (H9D3U7); Zea mays [Kopecna 2013]
- URH1 (Q04179) (wild-type strain MATaa and mutant derivatives, gene URH1); Saccharomyces cerevisiae [Kurtz 2002]
- URH1 (Q9SJM7); Arabidopsis thaliana [Jung 2009, Mach 2009, Baccolini 2019]
Names used:
- inosine-uridine nucleoside hydrolase; Escherichia coli [Arivett 2014]
- NSH1; Arabidopsis thaliana [Baccolini 2019]
- NSH1 (isoform, former designation URH1); Arabidopsis thaliana [Jung 2011]
- nucleoside hydrolase 1; Arabidopsis thaliana [Baccolini 2019]
- PpNRH2; Physcomitrium patens [Kopecna 2013]
- RihC; Escherichia coli [Arivett 2014]
- UNH; Trichomonas vaginalis [Shea 2014]
- URH1; Saccharomyces cerevisiae, Oryza sativa, Arabidopsis thaliana [Mitterbauer 2002, Belenky 2009, Jung 2009, Mach 2009, Baccolini 2019]
- Urh1p; Saccharomyces cerevisiae [Mitterbauer 2002, Kurtz 2002]
- uridine hydrolase; Saccharomyces cerevisiae [Mitterbauer 2002]
- uridine nucleoside ribohydrolase; Trichomonas vaginalis [Shea 2014]
- uridine-cytidine N-ribohydrolase; Homo sapiens, Saccharomyces cerevisiae, Crithidia fasciculata [Mitterbauer 2002]
- uridine-preferring pyrimidine nucleoside hydrolase; Saccharomyces cerevisiae [Belenky 2009]
- uridine-ribohydrolase 1; Oryza sativa, Arabidopsis thaliana [Jung 2009, Mach 2009]
- uridine/cytidine hydrolase; Saccharomyces cerevisiae [Kurtz 2002]
- ZmNRH2a; Zea mays [Kopecna 2013]
- ZmNRH2b; Zea mays [Kopecna 2013]

References:
[Murray 1971] Murray, M.G.; Ross, C. Molecular weight estimations of some pyrimidine-metabolizing enzymes from pea cotyledons by gel filtration (1971), Phytochemistry, 10, 2645-2648.
[Lee 1987] Lee, W.J. Uridine nucleosidase from malt (1987), J. Am. Soc. Brew. Chem., 45, 131-135.
[Magni 1978] Magni, G. Uridine nucleosidase from yeast (1978), Methods Enzymol., 51, 290-296.
[Magni 1976] Magni, G.; Natalini, P.; Ruggieri, S.; Vita, A. Baker's yeast uridine nucleosidase is a regulatory copper containing protein (1976), Biochem. Biophys. Res. Commun., 69, 724-730.
[Vita 1974] Vita, A.; Natalini, P.; Ipata, P.L.; Magni, G. Baker's yeast uridine nucleosidase. II. Enzymatic and kinetic properties (1974), Boll. Soc. Ital. Biol. Sper., 50, 1077-1083.
[Corradetti 1974] Corradetti, E.; Natalini, P.; Ipata, P.L.; Magni, G. Baker's yeast uridine nucleosidase. I. Purification to homogeneity (1974), Boll. Soc. Ital. Biol. Sper., 50, 1070-1076.
[Magni 1975] Magni, G.; Fioretti, E.; Ipata, P.L.; Natalini, P. Bakers yeast uridine nucleosidase. Purification, composition, and physical and enzymatic properties (1975), J. Biol. Chem., 250, 9-13.
[Raggi-Ranieri 1971] Raggi-Ranieri, M.; Ipata, P.L. Partial purification and properties of uridine nucleosidase from Baker's yeast (1971), Ital. J. Biochem., 20, 27-43.
[Achar 1967] Achar, B.S.; Vaidyanathan, C.S. Purification and properties of uridine hydrolase from mung-bean (Phaseolus radiatus) seedlings (1967), Arch. Biochem. Biophys., 119, 356-362.
[Kurtz 1999] Kurtz, J.E.; Exinger, F.; Erbs, P.; Jund, R. New insights into the pyrimidine salvage pathway of Saccharomyces cerevisiae: requirement of six genes for cytidine metabolism (1999), Curr. Genet., 36, 130-136.
[Mitterbauer 2002] Mitterbauer, R.; Karl, T.; Adam, G. Saccharomyces cerevisiae URH1 (encoding uridine-cytidine N-ribohydrolase): functional complementation by a nucleoside hydrolase from a protozoan parasite and by a mammalian uridine phosphorylase (2002), Appl. Environ. Microbiol., 68, 1336-1343.
[Kurtz 2002] Kurtz, J.E.; Exinger, F.; Erbs, P.; Jund, R. The URH1 uridine ribohydrolase of Saccharomyces cerevisiae (2002), Curr. Genet., 41, 132-141.
[Katahira 2006] Katahira, R.; Ashihara, H. Dual function of pyrimidine metabolism in potato (Solanum tuberosum) plants: pyrimidine salvage and supply of beta-alanine to pantothenic acid synthesis (2006), Physiol. Plant., 127, 38-43.
[Belenky 2009] Belenky, P.; Christensen, K.C.; Gazzaniga, F.; Pletnev, A.A.; Brenner, C. Nicotinamide riboside and nicotinic acid riboside salvage in fungi and mammals. Quantitative basis for Urh1 and purine nucleoside phosphorylase function in NAD+ metabolism (2009), J. Biol. Chem., 284, 158-164.
[Jung 2009] Jung, B.; Floerchinger, M.; Kunz, H.H.; Traub, M.; Wartenberg, R.; Jeblick, W.; Neuhaus, H.E.; Moehlmann, T. Uridine-ribohydrolase is a key regulator in the uridine degradation pathway of Arabidopsis (2009), Plant Cell, 21, 876-891.
[Mach 2009] Mach, J. Uridine ribohydrolase and the balance between nucleotide degradation and salvage (2009), Plant Cell, 21, 699.
[Jung 2011] Jung, B.; Hoffmann, C.; Moehlmann, T. Arabidopsis nucleoside hydrolases involved in intracellular and extracellular degradation of purines (2011), Plant J., 65, 703-711.
[Arivett 2014] Arivett, B.; Farone, M.; Masiragani, R.; Burden, A.; Judge, S.; Osinloye, A.; Minici, C.; Degano, M.; Robinson, M.; Kline, P. Characterization of inosine-uridine nucleoside hydrolase (RihC) from Escherichia coli (2014), Biochim. Biophys. Acta, 1844, 656-662.
[Shea 2014] Shea, T.A.; Burburan, P.J.; Matubia, V.N.; Ramcharan, S.S.; Rosario, I.; Parkin, D.W.; Stockman, B.J. Identification of proton-pump inhibitor drugs that inhibit Trichomonas vaginalis uridine nucleoside ribohydrolase (2014), Bioorg. Med. Chem. Lett., 24, 1080-1084.
[Kopecna 2013] Kopecna, M.; Blaschke, H.; Kopecny, D.; Vigouroux, A.; Koncitikova, R.; Novak, O.; Kotland, O.; Strnad, M.; Morera, S.; von Schwartzenberg, K. Structure and function of nucleoside hydrolases from Physcomitrella patens and maize catalyzing the hydrolysis of purine, pyrimidine, and cytokinin ribosides (2013), Plant Physiol., 163, 1568-1583.
[Baccolini 2019] Baccolini, C.; Witte, C.P. AMP and GMP catabolism in Arabidopsis converge on xanthosine, which is degraded by a nucleoside hydrolase heterocomplex (2019), Plant Cell, 31, 734-751 .